Cisplatin (part 4 of 34)
Homo sapiens, Comparative Toxicogenomics Database, MeSH D002945

- [Cisplatin results in decreased susceptibility to Cisplatin] which results in increased expression of ALDH1A1 mRNA (PMID 30871063)
- FTL protein affects the reaction [Cisplatin results in increased expression of ALDH1A1 protein] (PMID 33969609)
- Cisplatin promotes the reaction [jinfukang results in increased expression of ALDH1A3 mRNA] (PMID 27392435)
- jinfukang promotes the reaction [Cisplatin results in increased expression of ALDH1A3 mRNA] (PMID 27392435)
- [Cisplatin co-treated with jinfukang] results in increased expression of ALDH2 mRNA (PMID 27392435)
- [Cisplatin co-treated with jinfukang] results in increased expression of ALDH3A1 mRNA (PMID 27392435)
- [Cisplatin co-treated with jinfukang] results in increased expression of ALDH3A2 mRNA (PMID 27392435)
- [Cisplatin co-treated with jinfukang] results in increased expression of ALDH4A1 mRNA (PMID 27392435)
- [Cisplatin co-treated with jinfukang] results in increased expression of ALDH5A1 mRNA (PMID 27392435)
- [Cisplatin co-treated with jinfukang] results in increased expression of ALDH7A1 mRNA (PMID 27392435)
- Cisplatin promotes the reaction [jinfukang results in increased expression of ALDOC mRNA] (PMID 27392435)
- jinfukang promotes the reaction [Cisplatin results in increased expression of ALDOC mRNA] (PMID 27392435)
- [Cisplatin co-treated with jinfukang] results in decreased expression of ALG14 mRNA (PMID 27392435)
- [Cisplatin co-treated with jinfukang] results in increased expression of ALG6 mRNA (PMID 27392435)
- ALKBH2 protein results in decreased susceptibility to Cisplatin (PMID 21278781)
- [Cisplatin co-treated with jinfukang] results in increased expression of ALKBH7 mRNA (PMID 27392435)
- Cisplatin promotes the reaction [jinfukang results in decreased expression of ALMS1 mRNA] (PMID 27392435)
- jinfukang promotes the reaction [Cisplatin results in decreased expression of ALMS1 mRNA] (PMID 27392435)
- [Cisplatin co-treated with jinfukang] results in decreased expression of ALMS1P1 mRNA (PMID 27392435)
- [Cisplatin co-treated with jinfukang] results in increased expression of ALOX12B mRNA (PMID 27392435)
- [Cisplatin co-treated with jinfukang] results in increased expression of ALOX5 mRNA (PMID 27392435)
- [Cisplatin co-treated with jinfukang] results in decreased expression of ALOX5AP mRNA (PMID 27392435)
- [Cisplatin co-treated with jinfukang] results in decreased expression of ALOXE3 mRNA (PMID 27392435)
- [Cisplatin co-treated with jinfukang] results in decreased expression of ALPK2 mRNA (PMID 27392435)
- [Cisplatin co-treated with jinfukang] results in increased expression of ALS2CL mRNA (PMID 27392435)
- [Cisplatin co-treated with jinfukang] results in decreased expression of ALX3 mRNA (PMID 27392435)
- [Cisplatin co-treated with jinfukang] results in increased expression of AMACR mRNA (PMID 27392435)
- AMBRA1 protein results in decreased susceptibility to Cisplatin (PMID 26763392)
- [Cisplatin results in decreased susceptibility to Cisplatin] which results in increased expression of AMBRA1 mRNA (PMID 30871063)
- [Cisplatin co-treated with jinfukang] results in decreased expression of AMD1 mRNA (PMID 27392435)
- [Cisplatin co-treated with jinfukang] results in increased expression of AMDHD2 mRNA (PMID 27392435)
- [Cisplatin co-treated with jinfukang] results in increased expression of AMIGO1 mRNA (PMID 27392435)
- [Cisplatin co-treated with jinfukang] results in decreased expression of AMIGO3 mRNA (PMID 27392435)
- [Cisplatin co-treated with jinfukang] results in decreased expression of AMMECR1 mRNA (PMID 27392435)
- AMN protein inhibits the reaction [Cisplatin results in increased expression of TNF protein] (PMID 20514524)
- AMN protein inhibits the reaction [Cisplatin results in increased expression of TRP53 protein] (PMID 20514524)
- [Cisplatin co-treated with jinfukang] results in increased expression of AMN1 mRNA (PMID 27392435)
- [Cisplatin co-treated with jinfukang] results in increased expression of AMOTL1 mRNA (PMID 27392435)
- [Cisplatin co-treated with jinfukang] results in decreased expression of AMOTL2 mRNA (PMID 27392435)
- [Cisplatin co-treated with jinfukang] results in increased expression of AMT mRNA (PMID 27392435)
- [Cisplatin co-treated with jinfukang] results in increased expression of AMZ2 mRNA (PMID 27392435)
- [Cisplatin co-treated with jinfukang] results in increased expression of ANG mRNA (PMID 27392435)
- [Cisplatin co-treated with Paclitaxel] results in increased expression of ANG mRNA (PMID 20705681)
- [Cisplatin co-treated with Paclitaxel] results in increased expression of ANGPT1 mRNA (PMID 20705681)
- [Cisplatin co-treated with Paclitaxel] results in increased expression of ANGPTL4 mRNA (PMID 20705681)
- [Cisplatin co-treated with jinfukang] results in increased expression of ANGPTL6 mRNA (PMID 27392435)
- [Cisplatin co-treated with jinfukang] results in increased expression of ANK1 mRNA (PMID 27392435)
- [Cisplatin co-treated with jinfukang] results in decreased expression of ANK2 mRNA (PMID 27392435)
- [Cisplatin co-treated with jinfukang] results in increased expression of ANKAR mRNA (PMID 27392435)
- [Cisplatin co-treated with jinfukang] results in decreased expression of ANKLE2 mRNA (PMID 27392435)
- [Cisplatin co-treated with jinfukang] results in increased expression of ANKMY1 mRNA (PMID 27392435)
- [Cisplatin co-treated with jinfukang] results in increased expression of ANKRA2 mRNA (PMID 27392435)
- [Cisplatin co-treated with jinfukang] results in decreased expression of ANKRD1 mRNA (PMID 27392435)
- [Cisplatin co-treated with jinfukang] results in increased expression of ANKRD13B mRNA (PMID 27392435)
- [Cisplatin co-treated with jinfukang] results in decreased expression of ANKRD19P mRNA (PMID 27392435)
- [Cisplatin co-treated with jinfukang] results in increased expression of ANKRD24 mRNA (PMID 27392435)
- [Cisplatin co-treated with jinfukang] results in increased expression of ANKRD29 mRNA (PMID 27392435)
- [Cisplatin co-treated with jinfukang] results in increased expression of ANKRD39 mRNA (PMID 27392435)
- [Cisplatin co-treated with jinfukang] results in decreased expression of ANKRD44 mRNA (PMID 27392435)
- [Cisplatin co-treated with jinfukang] results in decreased expression of ANKRD50 mRNA (PMID 27392435)
- [Cisplatin co-treated with jinfukang] results in increased expression of ANKS1B mRNA (PMID 27392435)
- [Cisplatin co-treated with jinfukang] results in increased expression of ANKUB1 mRNA (PMID 27392435)
- [Cisplatin co-treated with jinfukang] results in decreased expression of ANLN mRNA (PMID 27392435)
- [Cisplatin co-treated with jinfukang] results in decreased expression of ANO6 mRNA (PMID 27392435)
- [Cisplatin co-treated with jinfukang] results in increased expression of ANO8 mRNA (PMID 27392435)
- Cisplatin promotes the reaction [Piroxicam results in decreased expression of ANP32A mRNA] (PMID 21858171)
- [Cisplatin co-treated with jinfukang] results in decreased expression of ANTXR2 mRNA (PMID 27392435)
- ANXA1 protein affects the susceptibility to Cisplatin (PMID 16217747)
- [Piroxicam co-treated with Cisplatin] results in increased expression of ANXA10 mRNA (PMID 21858171)
- [Cisplatin co-treated with jinfukang] results in increased expression of ANXA13 mRNA (PMID 27392435)
- [Cisplatin co-treated with jinfukang] results in decreased expression of ANXA2P1 mRNA (PMID 27392435)
- [Cisplatin co-treated with jinfukang] results in decreased expression of ANXA3 mRNA (PMID 27392435)
- ATP7A protein promotes the reaction [ANXA4 protein results in decreased susceptibility to Cisplatin] (PMID 24150977)
- [Cisplatin co-treated with jinfukang] results in increased expression of ANXA4 mRNA (PMID 27392435)
- Cisplatin promotes the reaction [jinfukang results in decreased expression of ANXA5 mRNA] (PMID 27392435)
- jinfukang promotes the reaction [Cisplatin results in decreased expression of ANXA5 mRNA] (PMID 27392435)
- [Cisplatin co-treated with jinfukang] results in increased expression of ANXA9 mRNA (PMID 27392435)
- [Cisplatin co-treated with jinfukang] results in decreased expression of AOC2 mRNA (PMID 27392435)
- [Cisplatin co-treated with jinfukang] results in decreased expression of AOC3 mRNA (PMID 27392435)
- [Cisplatin co-treated with jinfukang] results in decreased expression of AOX1 mRNA (PMID 27392435)
- [Cisplatin co-treated with jinfukang] results in increased expression of AP1G2 mRNA (PMID 27392435)
- [Cisplatin co-treated with jinfukang] results in decreased expression of AP1M2 mRNA (PMID 27392435)
- [Cisplatin co-treated with jinfukang] results in increased expression of AP1S1 mRNA (PMID 27392435)
- [Cisplatin co-treated with jinfukang] results in decreased expression of AP3B2 mRNA (PMID 27392435)
- [Cisplatin co-treated with jinfukang] results in increased expression of AP3M2 mRNA (PMID 27392435)
- [Cisplatin co-treated with jinfukang] results in increased expression of APAF1 mRNA (PMID 27392435)
- [trichostatin A results in increased activity of APAF1 protein] which results in increased susceptibility to Cisplatin (PMID 20925046)
- [Cisplatin co-treated with jinfukang] results in decreased expression of APBB2 mRNA (PMID 27392435)
- [Cisplatin co-treated with jinfukang] results in increased expression of APBB3 mRNA (PMID 27392435)
- [Cisplatin results in decreased susceptibility to Cisplatin] which results in increased expression of APC mRNA (PMID 30871063)
- [Cisplatin co-treated with jinfukang] results in increased expression of APEH mRNA (PMID 27392435)
- APEX1 protein results in decreased susceptibility to Cisplatin (PMID 16373707, 20856196)
- Cisplatin promotes the reaction [APEX1 protein modified form binds to [YBX1 protein binds to EP300 protein]] (PMID 20856196)
- EP300 protein promotes the reaction [Cisplatin results in increased acetylation of APEX1 protein] (PMID 20856196)
- [Cisplatin co-treated with jinfukang] results in increased expression of APH1B mRNA (PMID 27392435)
- [Cisplatin co-treated with jinfukang] results in increased expression of APLF mRNA (PMID 27392435)
- [Cisplatin co-treated with jinfukang] results in increased expression of APLP1 mRNA (PMID 27392435)
- Cisplatin inhibits the reaction [Piroxicam results in decreased expression of APLP2 mRNA] (PMID 21858171)
- [Cisplatin co-treated with jinfukang] results in increased expression of APOBEC3B mRNA (PMID 27392435)
- [Cisplatin co-treated with jinfukang] results in increased expression of APOBEC3C mRNA (PMID 27392435)
- [Cisplatin co-treated with jinfukang] results in increased expression of APOC1 mRNA (PMID 27392435)
- [Cisplatin co-treated with jinfukang] results in increased expression of APOD mRNA (PMID 27392435)
- APOE protein results in decreased susceptibility to Cisplatin (PMID 20430468)
- [Cisplatin co-treated with jinfukang] results in decreased expression of APOE mRNA (PMID 27392435)
- [Cisplatin co-treated with jinfukang] results in increased expression of APOH mRNA (PMID 27392435)
- [Cisplatin co-treated with jinfukang] results in increased expression of APOL1 mRNA (PMID 27392435)
- Cisplatin promotes the reaction [jinfukang results in increased expression of APOL1 mRNA] (PMID 27392435)
- jinfukang promotes the reaction [Cisplatin results in increased expression of APOL1 mRNA] (PMID 27392435)
- [Cisplatin co-treated with jinfukang] results in increased expression of APOL2 mRNA (PMID 27392435)
- [Cisplatin co-treated with jinfukang] results in increased expression of APOL6 mRNA (PMID 27392435)
- [Cisplatin co-treated with jinfukang] results in increased expression of APOLD1 mRNA (PMID 27392435)
- [Cisplatin co-treated with jinfukang] results in increased expression of APOO mRNA (PMID 27392435)
- [Cisplatin co-treated with jinfukang] results in decreased expression of APRG1 mRNA (PMID 27392435)
- [Cisplatin co-treated with jinfukang] results in increased expression of AQP11 mRNA (PMID 27392435)
- [Cisplatin co-treated with jinfukang] results in increased expression of AQP7 mRNA (PMID 27392435)
- [Cisplatin co-treated with jinfukang] results in increased expression of AR mRNA (PMID 27392435)
- [Cisplatin co-treated with jinfukang] results in increased expression of ARAP1 mRNA (PMID 27392435)
- [Cisplatin co-treated with jinfukang] results in decreased expression of ARAP2 mRNA (PMID 27392435)
- [Cisplatin co-treated with jinfukang] results in increased expression of ARC mRNA (PMID 27392435)
- [Piroxicam co-treated with Cisplatin] results in decreased expression of ARC mRNA (PMID 21858171)
- [Cisplatin results in decreased susceptibility to Cisplatin] which results in increased expression of AREG mRNA (PMID 30871063)
- ARF6 protein affects the susceptibility to Cisplatin (PMID 16217747)
- ARFGEF1 results in increased susceptibility to Cisplatin (PMID 21755009)
- [Cisplatin co-treated with jinfukang] results in increased expression of ARFRP1 mRNA (PMID 27392435)
- [Cisplatin results in decreased susceptibility to Cisplatin] which results in increased expression of ARG1 mRNA (PMID 30871063)
- [Cisplatin results in decreased susceptibility to Cisplatin] which results in increased expression of ARG2 mRNA (PMID 30871063)
- [Cisplatin co-treated with jinfukang] results in increased expression of ARHGAP22 mRNA (PMID 27392435)
- [Cisplatin co-treated with jinfukang] results in decreased expression of ARHGAP24 mRNA (PMID 27392435)
- [Cisplatin co-treated with Paclitaxel] results in increased expression of ARHGAP24 mRNA (PMID 20705681)
- [Cisplatin co-treated with jinfukang] results in decreased expression of ARHGAP26 mRNA (PMID 27392435)
- [Cisplatin co-treated with jinfukang] results in decreased expression of ARHGAP31 mRNA (PMID 27392435)
- [Cisplatin co-treated with jinfukang] results in decreased expression of ARHGAP33 mRNA (PMID 27392435)
- [Cisplatin co-treated with jinfukang] results in decreased expression of ARHGAP4 mRNA (PMID 27392435)
- [Cisplatin co-treated with jinfukang] results in increased expression of ARHGAP5-AS1 mRNA (PMID 27392435)
- Cisplatin promotes the reaction [jinfukang results in decreased expression of ARHGDIA mRNA] (PMID 27392435)
- jinfukang promotes the reaction [Cisplatin results in decreased expression of ARHGDIA mRNA] (PMID 27392435)
- [Cisplatin co-treated with jinfukang] results in decreased expression of ARHGDIB mRNA (PMID 27392435)
- [Cisplatin co-treated with jinfukang] results in decreased expression of ARHGDIG mRNA (PMID 27392435)
- [Cisplatin co-treated with jinfukang] results in increased expression of ARHGEF16 mRNA (PMID 27392435)
- [Cisplatin co-treated with jinfukang] results in decreased expression of ARHGEF17 mRNA (PMID 27392435)
- [Cisplatin co-treated with jinfukang] results in increased expression of ARHGEF19 mRNA (PMID 27392435)
- Cisplatin inhibits the reaction [Piroxicam results in decreased expression of ARHGEF2 mRNA] (PMID 21858171)
- Cisplatin promotes the reaction [jinfukang results in decreased expression of ARHGEF2 mRNA] (PMID 27392435)
- jinfukang promotes the reaction [Cisplatin results in decreased expression of ARHGEF2 mRNA] (PMID 27392435)
- [Cisplatin co-treated with jinfukang] results in increased expression of ARHGEF26 mRNA (PMID 27392435)
- [Cisplatin co-treated with jinfukang] results in decreased expression of ARID1B mRNA (PMID 27392435)
- [Cisplatin co-treated with jinfukang] results in decreased expression of ARID3B mRNA (PMID 27392435)
- ARID5B protein affects the susceptibility to Cisplatin (PMID 16217747)
- [Cisplatin co-treated with jinfukang] results in decreased expression of ARID5B mRNA (PMID 27392435)
- ARIH1 mutant form results in increased susceptibility to Cisplatin (PMID 25624349)
- Cisplatin promotes the reaction [EIF4E2 protein binds to ARIH1 protein] (PMID 25624349)
- Cisplatin results in increased expression of and affects the localization of ARIH1 protein (PMID 25624349)
- [Cisplatin co-treated with jinfukang] results in increased expression of ARIH2OS mRNA (PMID 27392435)
- [Cisplatin co-treated with jinfukang] results in decreased expression of ARL13B mRNA (PMID 27392435)
- [Cisplatin co-treated with jinfukang] results in decreased expression of ARL15 mRNA (PMID 27392435)
- [Cisplatin co-treated with jinfukang] results in decreased expression of ARL5B mRNA (PMID 27392435)
- ARL6IP5 protein affects the susceptibility to [Fluorouracil co-treated with Leucovorin co-treated with Cisplatin] (PMID 22452940)
- ARMCX2 protein affects the susceptibility to Cisplatin (PMID 16217747)
- [Cisplatin co-treated with jinfukang] results in increased expression of ARMH1 mRNA (PMID 27392435)
- ARNT protein affects the reaction [Cisplatin results in increased expression of FTL protein] (PMID 33969609)
- [Cisplatin co-treated with jinfukang] results in decreased expression of ARNT2 mRNA (PMID 27392435)
- [Cisplatin co-treated with jinfukang] results in increased expression of ARPC1B mRNA (PMID 27392435)
- [Cisplatin co-treated with jinfukang] results in increased expression of ARRB1 mRNA (PMID 27392435)
- [Cisplatin co-treated with jinfukang] results in decreased expression of ARRDC4 mRNA (PMID 27392435)
- [Cisplatin co-treated with jinfukang] results in increased expression of ARSA mRNA (PMID 27392435)
- [Cisplatin co-treated with jinfukang] results in decreased expression of ARSB mRNA (PMID 27392435)
- [Cisplatin co-treated with jinfukang] results in increased expression of ARSI mRNA (PMID 27392435)
- [Cisplatin co-treated with jinfukang] results in decreased expression of ARSJ mRNA (PMID 27392435)
- [Cisplatin co-treated with jinfukang] results in decreased expression of ARTN mRNA (PMID 27392435)
- [Cisplatin co-treated with jinfukang] results in increased expression of ARVCF mRNA (PMID 27392435)
- [Cisplatin co-treated with Panobinostat] affects the expression of AS3MT mRNA (PMID 21791302)
- [Cisplatin co-treated with jinfukang] results in increased expression of ASAH1 mRNA (PMID 27392435)
- [Cisplatin co-treated with jinfukang] results in increased expression of ASAH2B mRNA (PMID 27392435)
- [Cisplatin co-treated with jinfukang] results in increased expression of ASAP3 mRNA (PMID 27392435)
- [Cisplatin co-treated with jinfukang] results in increased expression of ASB13 mRNA (PMID 27392435)
- [Cisplatin co-treated with jinfukang] results in increased expression of ASB16 mRNA (PMID 27392435)
- [Cisplatin co-treated with jinfukang] results in increased expression of ASB16-AS1 mRNA (PMID 27392435)
- [Cisplatin co-treated with jinfukang] results in increased expression of ASB9 mRNA (PMID 27392435)
- [Cisplatin co-treated with jinfukang] results in decreased expression of ASGR1 mRNA (PMID 27392435)
- [Cisplatin co-treated with jinfukang] results in increased expression of ASIC1 mRNA (PMID 27392435)
- [Cisplatin co-treated with jinfukang] results in decreased expression of ASIC3 mRNA (PMID 27392435)
- [Cisplatin co-treated with jinfukang] results in decreased expression of ASIC4 mRNA (PMID 27392435)
- [Cisplatin co-treated with jinfukang] results in decreased expression of ASPHD1 mRNA (PMID 27392435)
- Cisplatin promotes the reaction [Piroxicam results in decreased expression of ASPM mRNA] (PMID 21858171)
- [Cisplatin co-treated with jinfukang] results in increased expression of ASRGL1 mRNA (PMID 27392435)
- ASS1 protein affects the susceptibility to Cisplatin (PMID 16217747)
- [Cisplatin co-treated with jinfukang] results in increased expression of ASS1 mRNA (PMID 27392435)
- [Cisplatin results in decreased susceptibility to Cisplatin] which results in increased expression of ASS1 mRNA (PMID 30871063)
- ASTN1 protein affects the susceptibility to Cisplatin (PMID 16217747)
- [Cisplatin co-treated with jinfukang] results in decreased expression of ATAD2 mRNA (PMID 27392435)
- [Cisplatin co-treated with jinfukang] results in decreased expression of ATAD2B mRNA (PMID 27392435)
- [Cisplatin co-treated with jinfukang] results in increased expression of ATAT1 mRNA (PMID 27392435)
- 4-(4-fluorophenyl)-2-(4-hydroxyphenyl)-5-(4-pyridyl)imidazole inhibits the reaction [ATF2 protein results in decreased susceptibility to Cisplatin] (PMID 12663670)
- 4-(4-fluorophenyl)-2-(4-hydroxyphenyl)-5-(4-pyridyl)imidazole inhibits the reaction [Cisplatin results in increased activity of ATF2 protein] (PMID 12663670)
- 4-(4-fluorophenyl)-2-(4-hydroxyphenyl)-5-(4-pyridyl)imidazole inhibits the reaction [Cisplatin results in increased phosphorylation of and results in increased activity of ATF2 protein] (PMID 12663670)
- ATF2 protein results in decreased susceptibility to Cisplatin (PMID 12663670)
- [Cisplatin co-treated with Quercetin] results in increased expression of ATF2 mRNA (PMID 27514524)
- Cisplatin results in increased phosphorylation of and results in increased activity of ATF2 protein (PMID 12663670)
- pyrazolanthrone inhibits the reaction [ATF2 protein results in decreased susceptibility to Cisplatin] (PMID 12663670)
- pyrazolanthrone inhibits the reaction [Cisplatin results in increased activity of ATF2 protein] (PMID 12663670)
- pyrazolanthrone inhibits the reaction [Cisplatin results in increased phosphorylation of and results in increased activity of ATF2 protein] (PMID 12663670)
- [ATF3 protein affects the susceptibility to Arsenic] which affects the susceptibility to Cisplatin (PMID 34364923)
- ATF3 protein affects the susceptibility to Cisplatin (PMID 34364923)
- Cisplatin inhibits the reaction [Piroxicam results in decreased expression of ATF3 mRNA] (PMID 21858171)
- Cisplatin promotes the reaction [jinfukang results in decreased expression of ATF3 mRNA] (PMID 27392435)
- jinfukang promotes the reaction [Cisplatin results in decreased expression of ATF3 mRNA] (PMID 27392435)
- 4-phenylbutyric acid inhibits the reaction [Cisplatin results in increased expression of ATF4 protein] (PMID 34533242)
- [Cisplatin results in decreased susceptibility to Cisplatin] which results in increased expression of ATF4 mRNA (PMID 30871063)
- rosamultin inhibits the reaction [Cisplatin results in increased expression of ATF4 protein] (PMID 34533242)
- [Cisplatin co-treated with jinfukang] results in increased expression of ATF6B mRNA (PMID 27392435)
- [Cisplatin co-treated with jinfukang] results in increased expression of ATG13 mRNA (PMID 27392435)
- [Cisplatin co-treated with jinfukang] results in increased expression of ATG16L2 mRNA (PMID 27392435)
- [Cisplatin results in decreased susceptibility to Cisplatin] which results in increased expression of ATG3 mRNA (PMID 30871063)
- [Cisplatin results in decreased susceptibility to Cisplatin] which results in increased expression of ATG4A mRNA (PMID 30871063)
- ATG5 affects the reaction [NACC1 affects the susceptibility to Cisplatin] (PMID 21743489)
- ATG5 protein affects the reaction [Cisplatin results in decreased expression of SQSTM1 protein] (PMID 30550853)
- ATG5 protein results in decreased susceptibility to Cisplatin (PMID 21351258)
- [Cisplatin co-treated with acetyl-11-ketoboswellic acid] results in decreased expression of ATG5 protein (PMID 32562082)
- [Cisplatin results in decreased susceptibility to Cisplatin] which results in increased expression of ATG9A mRNA (PMID 30871063)
- ATM protein results in increased susceptibility to Cisplatin (PMID 21324906)
- Cisplatin results in increased phosphorylation of and results in increased activity of ATM protein (PMID 20145152)
- [Cisplatin results in increased phosphorylation of TP63 protein alternative form] promotes the reaction [TP63 protein alternative form binds to ATM promoter] (PMID 21191146)
- [Cisplatin results in increased phosphorylation of TP63 protein alternative form] promotes the reaction [TP63 protein alternative form results in increased expression of ATM protein] (PMID 21191146)
- MIR630 mRNA inhibits the reaction [Cisplatin results in increased phosphorylation of and results in increased activity of ATM protein] (PMID 20145152)
- [ATOX1 protein binds to Cisplatin] promotes the reaction [ATP7A protein binds to and results in increased metabolism of Cisplatin] (PMID 23751120)
- [Cisplatin co-treated with jinfukang] results in decreased expression of ATP10A mRNA (PMID 27392435)
- [Cisplatin co-treated with jinfukang] results in decreased expression of ATP13A3 mRNA (PMID 27392435)
- Cisplatin inhibits the reaction [Piroxicam results in decreased expression of ATP1B1 mRNA] (PMID 21858171)
- [Cisplatin co-treated with jinfukang] results in increased expression of ATP23 mRNA (PMID 27392435)
- [Cisplatin co-treated with jinfukang] results in decreased expression of ATP2A1 mRNA (PMID 27392435)
- [Cisplatin co-treated with jinfukang] results in decreased expression of ATP2A3 mRNA (PMID 27392435)
- [Cisplatin co-treated with jinfukang] results in decreased expression of ATP2B1 mRNA (PMID 27392435)
- [Cisplatin co-treated with jinfukang] results in decreased expression of ATP2B1-AS1 mRNA (PMID 27392435)
- [Piroxicam co-treated with Cisplatin] results in increased expression of ATP5MC1 mRNA (PMID 21858171)
- ATP6AP2 mRNA affects the susceptibility to Cisplatin (PMID 18610736)
- [Cisplatin co-treated with jinfukang] results in increased expression of ATP6V0D2 mRNA (PMID 27392435)
- [Cisplatin co-treated with jinfukang] results in increased expression of ATP6V0E2 mRNA (PMID 27392435)
- ATP6V1A mRNA affects the susceptibility to Cisplatin (PMID 18610736)
- [Cisplatin co-treated with jinfukang] results in decreased expression of ATP6V1B1 mRNA (PMID 27392435)
- ATP6V1C1 mRNA affects the susceptibility to Cisplatin (PMID 18610736)
- ATP6V1C2 mRNA affects the susceptibility to Cisplatin (PMID 18610736)
- ATP6V1G2 protein affects the susceptibility to Cisplatin (PMID 16217747)
- ATP6V1H mRNA affects the susceptibility to Cisplatin (PMID 18610736)
- ATP7A mutant form results in increased susceptibility to Cisplatin (PMID 22304828)
- ATP7A protein affects the susceptibility to Cisplatin (PMID 17609664)
- ATP7A protein inhibits the reaction [MIR495 mRNA results in increased uptake of and results in increased susceptibility to Cisplatin] (PMID 24038379)
- ATP7A protein results in decreased susceptibility to Cisplatin (PMID 17510416, 25801007)
- [MIR495 mRNA results in decreased expression of ATP7A protein] which results in increased susceptibility to Cisplatin (PMID 24038379)
- ATP7B mRNA affects the susceptibility to Cisplatin (PMID 18610736)
- ATP7B protein binds to and results in increased metabolism of Cisplatin (PMID 23751120)
- ATP7B protein results in decreased susceptibility to Cisplatin (PMID 10728692, 12509969)
- ATP7B protein results in increased secretion of Cisplatin (PMID 10728692)
- Cisplatin results in increased stability of and results in increased activity of and affects the localization of ATP7B protein polymorphism (PMID 21406592)
- [Cisplatin co-treated with jinfukang] results in decreased expression of ATP8B5P mRNA (PMID 27392435)
- [Cisplatin co-treated with jinfukang] results in increased expression of ATPSCKMT mRNA (PMID 27392435)
- 3-amino-6-(4-(methylsulfonyl)phenyl)-N-phenylpyrazine-2-carboxamide inhibits the reaction [Cisplatin results in increased phosphorylation of ATR protein] (PMID 37802411)
- [4-cyclohexylmethoxy-5-nitrosopyrimidine-2,6-diamine results in decreased activity of ATR] which results in increased susceptibility to Cisplatin (PMID 21730979)
- [ATR co-treated with TP53] results in decreased susceptibility to Cisplatin (PMID 21258400)
- ATR results in decreased susceptibility to Cisplatin (PMID 21652733)
- Cisplatin promotes the reaction [MSH2 protein binds to and affects the localization of ATR protein] (PMID 21285353)
- ERCC6 protein inhibits the reaction [Cisplatin results in increased activity of ATR protein] (PMID 21324906)
- PTEN protein affects the reaction [Cisplatin results in increased phosphorylation of ATR protein] (PMID 37802411)
- [Cisplatin co-treated with jinfukang] results in decreased expression of ATXN1 mRNA (PMID 27392435)
- [Cisplatin co-treated with jinfukang] results in decreased expression of ATXN2 mRNA (PMID 27392435)
- [Cisplatin co-treated with jinfukang] results in decreased expression of ATXN7L1 mRNA (PMID 27392435)
- AURKA protein results in decreased susceptibility to Cisplatin (PMID 20890087)
- MYC protein promotes the reaction [AURKA protein results in decreased susceptibility to Cisplatin] (PMID 20890087)
- [Cisplatin results in decreased susceptibility to Cisplatin] which results in increased expression of AURKB mRNA (PMID 30871063)
- [Cisplatin co-treated with jinfukang] results in decreased expression of AUTS2 mRNA (PMID 27392435)
- [Cisplatin co-treated with jinfukang] results in decreased expression of AVIL mRNA (PMID 27392435)
- Cisplatin promotes the reaction [Piroxicam results in decreased expression of AVPI1 mRNA] (PMID 21858171)
- [Cisplatin co-treated with jinfukang] results in decreased expression of AZIN1 mRNA (PMID 27392435)
- [Cisplatin co-treated with jinfukang] results in increased expression of AZU1 mRNA (PMID 27392435)
- B3GALT4 protein affects the susceptibility to Cisplatin (PMID 16217747)
- [Cisplatin co-treated with jinfukang] results in increased expression of B3GNT3 mRNA (PMID 27392435)
- [Cisplatin co-treated with jinfukang] results in decreased expression of B3GNT5 mRNA (PMID 27392435)
- [Cisplatin co-treated with jinfukang] results in increased expression of B4GAT1 mRNA (PMID 27392435)
- [Cisplatin co-treated with jinfukang] results in decreased expression of BAAT mRNA (PMID 27392435)
- [Cisplatin co-treated with jinfukang] results in increased expression of BACE2 mRNA (PMID 27392435)
- BACH1 protein affects the susceptibility to Cisplatin (PMID 16217747)
- BAD protein modified form results in decreased susceptibility to Cisplatin (PMID 21849418)
- BAD results in decreased susceptibility to Cisplatin (PMID 21849418)
- Cisplatin promotes the reaction [Metformin results in increased expression of BAD protein] (PMID 21388661)
- [PPM1A results in decreased phosphorylation of BAD protein] which results in increased susceptibility to Cisplatin (PMID 21849418)
